Possible Homo sapiens genes, matched automatically to the figure's text: SSB, ATR, BRCA1, ATM, H2AX, SETX

Caption: Impaired NHEJ-mediated DNA repair causes genomic instability and selective degeneration of motor neurons in SMA. Graphical models (A–E) showing the activation DNA damage response (DDR) pathways caused by acute and chronic SMN-deficiencies, which result in R-loop accumulation leading to DNA damage in SMN-deficient cells. (A) SMN deficiency, acute (knockdown of SMN) and chronic (SMA) result in downregulation of SETX, which causes accumulation of R-loops and DNA damage. (B) Acute SMN-deficiency in normal human dividing cells causes activation of DDR and Homologous recombination (HR) and non-homologous end joining (NHEJ) DNA repair pathways. (C) Chronic SMN-deficiency in SMA patient dividing cells causes activation of DDR and HR to repair double-strand breaks (DSBs) but NHEJ pathway is impaired due to downregulation of DNA-PKcs, a critical factor required for NHEJ-mediated DSBs repair. (D) Chronic SMN-deficiency in SMA motor neurons causes activation of DDR. However, HR is inactive and NHEJ pathway is impaired due to downregulation of DNA-PKcs, which results in gradual accumulation of DNA damage leading to genomic instability and motor neuron degeneration. The single-strand breaks (SSBs) and transcription-coupled nucleotide exchange repair (TC-NER) pathways may be active in SMA neurons but not sufficient to prevent DSBs. (E) Chronic SMN-deficiency in SMA terminally-differentiated cells other than neurons such as skeletal muscle, liver, kidney, and heart cells may also cause R-loop-mediated DNA damage and activation of SSBs and DSBs repair pathways. Graphical model adapted and modified from Kannan et al. ().
Paper: R-loop Mediated DNA Damage and Impaired DNA Repair in Spinal Muscular Atrophy. Juliana Cuartas, et al. Front Cell Neurosci. 2022;16:826608. PMC9243258, F4
Pathway figure: R-loop Mediated DNA Damage and Impaired DNA Repair in Spinal Muscular Atrophy
